huanglian-jie-du decoction
Mus musculus, Comparative Toxicogenomics Database, MeSH C000605453

Interactions in context:
- huanglian-jie-du decoction inhibits the reaction [Dextran Sulfate results in increased expression of IL10 mRNA] (PMID 37263316)
- huanglian-jie-du decoction inhibits the reaction [Dextran Sulfate results in increased expression of IL6 mRNA] (PMID 37263316)
- huanglian-jie-du decoction inhibits the reaction [Dextran Sulfate results in increased expression of TREM2 protein] (PMID 37263316)
- huanglian-jie-du decoction inhibits the reaction [Dextran Sulfate results in increased expression of TYROBP mRNA] (PMID 37263316)
- huanglian-jie-du decoction inhibits the reaction [Dextran Sulfate results in increased expression of TYROBP protein] (PMID 37263316)

Effects on cell and tissue processes:
- huanglian-jie-du decoction inhibits the reaction [Dextran Sulfate results in increased apoptotic process], in Habenula (PMID 37263316)
- huanglian-jie-du decoction inhibits the reaction [Dextran Sulfate results in decreased exploration behavior] (PMID 37263316)
- huanglian-jie-du decoction inhibits the reaction [Dextran Sulfate results in decreased response to environmental enrichment] (PMID 37263316)
